CDC73 (cell division cycle 73)
Homo sapiens, CollecTRI2

Regulator class: candidate transcription cofactor
Content: signed links from curated resources and from text mining of abstracts (ExTRI2); counts in brackets are statements of an increase or a decrease

Activated targets (7):
- AIFM1 (apoptosis inducing factor mitochondria associated 1): ExTRI2; PMID 28223542
- CCNB1 (cyclin B1): ExTRI2; PMID 28223542
- EIF4EBP3 (eukaryotic translation initiation factor 4E binding protein 3): ExTRI2; PMID 22297294
- INTS6 (integrator complex subunit 6): ExTRI2; PMID 19136632, 36211470
- MAPK14 (mitogen-activated protein kinase 14): ExTRI2; PMID 28223542
- PAF1 (PAF1 component of Paf1/RNA polymerase II complex): ExTRI2; PMID 24257751, 17314275, 18987311, 20339377
- PRDM9 (PR/SET domain 9): ExTRI2; PMID 36255176

Repressed targets (15):
- HSPA5 (heat shock protein family A (Hsp70) member 5): ExTRI2; PMID 23991985
- FGFR1 (fibroblast growth factor receptor 1): ExTRI2 (0 up, 2 down); PMID 24889687
- HSP90B1 (heat shock protein 90 beta family member 1): ExTRI2; PMID 23991985
- CCND1 (cyclin D1): ExTRI2 (3 up, 10 down); PMID 15580289, 21726809, 19906718, 36211470, 24257751, 29142233, 17130827, 28223542 and 2 more
- CPEB1 (cytoplasmic polyadenylation element binding protein 1): ExTRI2 (1 up, 1 down); PMID 20339377, 36211470
- BCL2 (BCL2 apoptosis regulator): ExTRI2; PMID 28223542
- MYC (MYC proto-oncogene, bHLH transcription factor): ExTRI2, GOA (1 up, 6 down); PMID 18987311, 21315421, 21726809, 24842573, 24257751, 29142233
- TP53 (tumor protein p53): ExTRI2 (1 up, 1 down); PMID 28223542, 36211470
- CASP9 (caspase 9): ExTRI2 (0 up, 2 down); PMID 23991985, 27347351
- MAP3K1 (mitogen-activated protein kinase kinase kinase 1): ExTRI2; PMID 23991985
- BCYRN1 (brain cytoplasmic RNA 1): ExTRI2; PMID 32780442
- CDKN1A (cyclin dependent kinase inhibitor 1A): ExTRI2; PMID 29621547
- SMAD4 (SMAD family member 4): ExTRI2; PMID 23991985
- GSK3B (glycogen synthase kinase 3 beta): ExTRI2; PMID 23991985
- YAP1 (Yes1 associated transcriptional regulator): ExTRI2 (1 up, 1 down); PMID 30227954, 30428368

Targets with no sign in the literature, given a positive sign by the database's default rules (17):
- ATR (ATR checkpoint kinase): ExTRI2; PMID 30541148
- CDH1 (cadherin 1): ExTRI2; PMID 35551175
- CTNNB1 (catenin beta 1): ExTRI2; PMID 35551175
- H19 (H19 imprinted maternally expressed transcript): ExTRI2; PMID 18212049
- HMGA1 (high mobility group AT-hook 1): ExTRI2; PMID 18212049
- HMGA2 (high mobility group AT-hook 2): ExTRI2; PMID 18212049
- HMGCS2 (3-hydroxy-3-methylglutaryl-CoA synthase 2): ExTRI2; PMID 18212049
- HOXA9 (homeobox A9): ExTRI2; PMID 31031188
- IGF1 (insulin like growth factor 1): ExTRI2; PMID 18212049
- IGF2 (insulin like growth factor 2): ExTRI2; PMID 18212049
- IGFBP4 (insulin like growth factor binding protein 4): ExTRI2; PMID 18212049
- IL17A (interleukin 17A): ExTRI2; PMID 24420920
- MAPK1 (mitogen-activated protein kinase 1): ExTRI2; PMID 37785038
- MEIS1 (Meis homeobox 1): ExTRI2; PMID 31031188
- PTH (parathyroid hormone): ExTRI2; PMID 27293572
- RECK (reversion inducing cysteine rich protein with kazal motifs): ExTRI2; PMID 16211407
- WT1 (WT1 transcription factor): ExTRI2; PMID 37121965
